(Gal)2 (GlcA)1 (GlcNAc)2 (Man)1 (S)1 (Ser/Thr)1
KEGG glycan G13089

[Properties]
Mass: 1149 (Ser/Thr)
Composition: (Gal)2 (GlcA)1 (GlcNAc)2 (Man)1 (S)1 (Ser/Thr)1

[Pathways]
Mannose type O-glycan biosynthesis (map00515)
Metabolic pathways (map01100)
